# Cytochrome P450 19A1 (Aromatase, CYP19A1, UniProt P11511)

Organism: Homo sapiens
Cofactors: Heme
EC: 1.14.14.14

## Reactions catalysed
Testosterone + Oxygen + Reduced flavoprotein => 19-Hydroxytestosterone + Water + Oxidized flavoprotein
Androstenedione + Oxygen + Reduced flavoprotein => 19-Hydroxyandrost-4-ene-3,17-dione + Water + Oxidized flavoprotein
19-Hydroxyandrost-4-ene-3,17-dione + Oxygen + Reduced flavoprotein => 19-Oxoandrost-4-ene-3,17-dione + 2 Water + Oxidized flavoprotein
19-Oxoandrost-4-ene-3,17-dione + Oxygen + Reduced flavoprotein => Estrone + Formic acid + Water + Oxidized flavoprotein
19-Hydroxytestosterone + Oxygen + Reduced flavoprotein => 19-Oxotestosterone + 2 Water + Oxidized flavoprotein
19-Oxotestosterone + Oxygen + Reduced flavoprotein => Estradiol + Formic acid + Oxidized flavoprotein

## Function
Catalyzes the formation of aromatic C18 estrogens from C19 androgens.